A KEGG ortholog group

Pathways:
  Transcriptional misregulation in cancer (map05202)

Functional classification:
  KEGG Orthology (KO) > Brite Hierarchies > Protein families: genetic information processing > Chromosome and associated proteins
  Chromosome and associated proteins > Eukaryotic type > Histone modification proteins > Histone demethylases

Name of this ortholog: jumonji domain-containing protein 1C
KEGG ortholog K11449
Symbol: JMJD1C
EC: 1.14.11.-

Genes in model organisms:
  Homo sapiens (human): JMJD1C
  Mus musculus (house mouse): Jmjd1c
  Rattus norvegicus (rat): Jmjd1c
  Danio rerio (zebrafish): jmjd1cb, jmjd1ca

References:
  Katoh M and Katoh M. Comparative integromics on JMJD1C gene encoding histone demethylase: conserved POU5F1 binding site elucidating mechanism of JMJD1C expression in undifferentiated ES cells and diffuse-type gastric cancer. Int J Oncol 31:219-23 (2007) doi:10.3892/ijo.31.1.219
